Causal activity model. Organism: Mus musculus.

1. activity of Comt [mutant phenotype: PMID 19770404]
   is causally upstream of or within prostaglandin metabolic process [mutant phenotype: PMID 19770404]
2. activity of Comt [mutant phenotype: PMID 19770404]
   is causally upstream of or within gene expression [mutant phenotype: PMID 19770404]
3. activity of Comt [mutant phenotype: PMID 19770404]
   is causally upstream of or within response to oxidative stress [mutant phenotype: PMID 19770404]
4. activity of Comt [mutant phenotype: PMID 19770404]
   is causally upstream of or within renal sodium excretion [mutant phenotype: PMID 19770404]
5. activity of Comt [mutant phenotype: PMID 19770404]
   is causally upstream of or within regulation of blood pressure [mutant phenotype: PMID 19770404]
6. activity of Comt [mutant phenotype: PMID 19770404]
   is causally upstream of or within response to salt [mutant phenotype: PMID 19770404]
7. activity of Comt [mutant phenotype: PMID 19770404]
   is causally upstream of or within response to xenobiotic stimulus [mutant phenotype: PMID 19770404]
8. activity of Comt [mutant phenotype: PMID 19770404]
   is causally upstream of or within response to corticosterone [mutant phenotype: PMID 19770404]
9. activity of Comt [mutant phenotype: PMID 19770404]
   is causally upstream of or within dopamine metabolic process [mutant phenotype: PMID 19770404]

Gene products: Comt

Model: Comt mouse PMID:19770404